Rozi2003_GlycogenPhosphorylase_Activation (BioModels BIOMD0000000100)

Organism: cellular organisms
Publication: PMID 14556891
Annotated as: GO:0008607, KEGG hsa04020, GO:0019722, GO:0048016

The model reproduces the temporal evolution of Glycogen phosphorylase for a vale of Vm5=30 as depicted in Fig 1a of the paper. The model makes use of calcium oscillations from the Borghans model to stimulate the activation of glycogen phosphorylase. Hence, this is a simple extension of the Borghans model. The model was succesfully tested on MathSBML and Jarnac.

Compartments: extracellular (size 1) GO:0005615; cytosol (size 1) GO:0005829; intravesicular (size 1) GO:0005783

Species
- Extracellular Calcium [extracellular]: symbol EC; initial 1000; fixed; CHEBI:29108; KEGG C00076
- Cytosolic Calcium [cytosol]: symbol Z; initial 0; CHEBI:29108; KEGG C00076
- IP3 [cytosol]: symbol A; initial 0.45; CHEBI:16595; KEGG C01245
- Intravesicular Calcium [intravesicular]: symbol Y; initial 0.36; CHEBI:29108; KEGG C00076
- Glycogen Phosphorylase [cytosol]: symbol GP; initial 1; UniProt P11216 PYGB

Reactions
1. Calcium Influx: Extracellular Calcium [extracellular] => Cytosolic Calcium [cytosol]
   rate = extracellular * (v0 + v1 * beta)
   GO:0007204, GO:0006816
2. Calcium transport to internal store: Cytosolic Calcium [cytosol] => Intravesicular Calcium [intravesicular]
   rate = cytosol * Vm2 * Z^2 / (K2^2 + Z^2)
   GO:0032470, GO:0051481
3. Calcium transport to cytosol: Intravesicular Calcium [intravesicular] => Cytosolic Calcium [cytosol]
   modifier: IP3 [cytosol] (raises the rate)
   rate = intravesicular * Vm3 * A^4 * Y^2 * Z^m / ((Ka^4 + A^4) * (Ky^2 + Y^2) * (Kz^m + Z^m))
   GO:0007204
4. Calcium leak: Intravesicular Calcium [intravesicular] => Cytosolic Calcium [cytosol]
   rate = intravesicular * Kf * Y
   GO:0007204
5. Calcium efflux: Cytosolic Calcium [cytosol] => Extracellular Calcium [extracellular]
   rate = cytosol * K * Z
   GO:0051481
6. Agonist stimulated production of IP3: (nothing) => IP3 [cytosol]
   rate = cytosol * beta * V4
   GO:0032959
7. Ca-dependant IP3 degradation: IP3 [cytosol] => (nothing)
   modifier: Cytosolic Calcium [cytosol] (raises the rate)
   rate = cytosol * Vm5 * A^p * Z^n / ((K5^p + A^p) * (Kd^n + Z^n))
   GO:0032961
8. Ca independent IP3 degradation: IP3 [cytosol] => (nothing)
   rate = cytosol * epsilon * A
   GO:0032961
9. Phosphorylase kinase activity: (nothing) => Glycogen Phosphorylase [cytosol]
   modifier: Cytosolic Calcium [cytosol]
   rate = cytosol * Vpm1 * (1 + gamma * Z^4 / (Ka5^4 + Z^4)) * (1 - GP) / (K1 / (1 + Z^4 / Ka6^4) + 1 - GP)
   EC 2.7.11.19, GO:0004689
10. Phosphatase activity: Glycogen Phosphorylase [cytosol] => (nothing)
   rate = cytosol * Vpm2 * (1 + alpha * G / (Ka1 + G)) * GP / (Kp2 / (1 + G / Ka2) + GP)
   EC 3.1.3.17, GO:0050196

Parameters
v0 = 2 uM per min; v1 = 2 uM per min; beta = 0.5; Vm2 = 6 uM per min; K2 = 0.1 uM; Vm3 = 20 uM per min; m = 2; Ka = 0.2 uM; Ky = 0.2 uM; Kz = 0.5 uM; Kf = 1 min inv; K = 10 min inv
V4 = 2 uM per min; Vm5 = 30 uM per min; n = 4; K5 = 1 uM; Kd = 0.4 uM; epsilon = 0.1 min inv; Vpm1 = 1.5 min inv; gamma = 9; Ka5 = 0.5 uM; K1 = 0.1; Ka6 = 0.5 uM; Vpm2 = 0.6 min inv
alpha = 9; G = 10000 uM; Ka1 = 10000 uM; Kp2 = 0.2; Ka2 = 10000 uM; p = 2